nitric-oxide synthase, endothelial
KEGG ortholog K13242
Symbol: NOS3
EC: 1.14.13.39

Reactions catalysed:
* NADPH + 2 N(omega)-Hydroxyarginine + 2 Oxygen + H+ <=> NADP+ + 2 Nitric oxide + 2 L-Citrulline + 2 H2O (R00111)
* 2 L-Arginine + 4 Oxygen + 3 NADPH + 3 H+ <=> 2 Nitric oxide + 2 L-Citrulline + 3 NADP+ + 4 H2O (R00557)
* L-Arginine + Oxygen + NADPH + H+ <=> N(omega)-Hydroxyarginine + NADP+ + H2O (R00558)

Pathways:
* Arginine biosynthesis (map00220)
* Arginine and proline metabolism (map00330)
* Metabolic pathways (map01100)
* Biosynthesis of secondary metabolites (map01110)
* Calcium signaling pathway (map04020)
* cGMP-PKG signaling pathway (map04022)
* HIF-1 signaling pathway (map04066)
* Sphingolipid signaling pathway (map04071)
* PI3K-Akt signaling pathway (map04151)
* VEGF signaling pathway (map04370)
* Apelin signaling pathway (map04371)
* Platelet activation (map04611)
* Estrogen signaling pathway (map04915)
* Oxytocin signaling pathway (map04921)
* Relaxin signaling pathway (map04926)
* Insulin resistance (map04931)
* AGE-RAGE signaling pathway in diabetic complications (map04933)
* Diabetic cardiomyopathy (map05415)
* Lipid and atherosclerosis (map05417)
* Fluid shear stress and atherosclerosis (map05418)

Diseases:
* Moyamoya disease (H01396)
* Avascular necrosis of femoral head (H01529)
* High blood pressure (H01633)

Functional classification:
* Enzymes > 1. Oxidoreductases > 1.14  Acting on paired donors, with incorporation or reduction of molecular oxygen > 1.14.13  With NADH or NADPH as one donor, and incorporation of one atom of oxygen into the other donor > 1.14.13.39  nitric-oxide synthase (NADPH)

Genes in model organisms:
* Homo sapiens (human): NOS3
* Mus musculus (house mouse): Nos3
* Rattus norvegicus (rat): Nos3

Cross-references:
* GO: 0004517

References:
* Janssens SP et al. Cloning and expression of a cDNA encoding human endothelium-derived relaxing factor/nitric oxide synthase. J Biol Chem 267:14519-22 (1992) PMID:1378832
